# Globoside NORint

SwissLipids class SLM:000758296.
Synonyms: N-acetyl-beta-D-galactosaminyl-(1->3)-alpha-D-galactosyl-(1->4)-N-acetyl-beta-D-galactosaminyl-(1->3)-alpha-D-galactosyl-(1->4)-beta-D-galactosyl-(1->4)-beta-D-glucosyl-(1<->1')-Ceramide
Parent class: Globoside
Formula: C44H73N3O33R2
SMILES: [C@H]([C@@H](*)O)(NC(=O)*)CO[C@@H]1O[C@@H]([C@@H](O[C@@H]2O[C@@H]([C@H](O[C@@H]3[C@@H]([C@@H](O[C@H]4[C@@H]([C@H]([C@@H](O[C@@H]5[C@@H]([C@@H](O[C@H]6[C@@H]([C@H]([C@@H](O)[C@H](O6)CO)O)NC(C)=O)[C@H]([C@@H](CO)O5)O)O)[C@H](O4)CO)O)NC(C)=O)[C@H]([C@@H](CO)O3)O)O)[C@@H]([C@H]2O)O)CO)[C@@H]([C@H]1O)O)CO
ChEBI: CHEBI:140616
Subclasses: Globoside NORint (d18:1(4E)); Globoside NORint (d18:0); Globoside NORint (t18:0)